Curated chemical-gene interactions, Comparative Toxicogenomics Database
Organism: Homo sapiens

The compound results in decreased activity of protein:
- UGT2B7 (PMID 26875642)

Interactions in context:
- CYP17A1 protein affects the chemical synthesis of the compound (PMID 14522586)
- DHRS11 protein results in increased reduction of the compound (PMID 30926317)
- the compound inhibits the reaction [SLC22A2 protein results in increased uptake of 4-(4-dimethylaminostyryl)-1-methylpyridinium] (PMID 21599003)
- the compound inhibits the reaction [UGT1A1 protein results in increased glucuronidation of Diethylstilbestrol] (PMID 23126256)
- the compound inhibits the reaction [UGT1A3 protein results in increased glucuronidation of Hymecromone] (PMID 33290829)
- the compound inhibits the reaction [[UGT1A3 protein results in increased glucuronidation of Hymecromone] which results in increased chemical synthesis of 4-methylumbelliferyl glucuronide] (PMID 33290829)
- UGT1A4 protein SNP results in increased glucuronidation of the compound analog (PMID 15708967)
- the compound inhibits the reaction [UGT2B15 protein results in increased glucuronidation of Hymecromone] (PMID 33290829)
- the compound inhibits the reaction [[UGT2B15 protein results in increased glucuronidation of Hymecromone] which results in increased chemical synthesis of 4-methylumbelliferyl glucuronide] (PMID 33290829)
- UGT2B17 protein results in increased metabolism of the compound (PMID 8798464)
- the compound inhibits the reaction [UGT2B7 protein results in increased glucuronidation of Diethylstilbestrol] (PMID 23126256)
- the compound inhibits the reaction [UGT2B7 protein results in increased glucuronidation of Hymecromone] (PMID 33290829)
- the compound inhibits the reaction [[UGT2B7 protein results in increased glucuronidation of Hymecromone] which results in increased chemical synthesis of 4-methylumbelliferyl glucuronide] (PMID 33290829)
- UGT2B7 protein results in increased glucuronidation of the compound (PMID 11186130)

Effects on cell and tissue processes:
- [[Goserelin co-treated with Dutasteride co-treated with bicalutamide] affects androgen metabolic process] which results in decreased abundance of the compound, in Serum (PMID 24323034)
- [[Goserelin co-treated with Dutasteride co-treated with bicalutamide co-treated with Ketoconazole] affects androgen metabolic process] which results in decreased abundance of the compound, in Serum (PMID 24323034)
- [[Diethylhexyl Phthalate affects regulation of steroid hormone biosynthetic process] which results in increased positive regulation of steroid hormone secretion] which results in increased secretion of the compound, in Granulosa Cells, Cells, Cultured (PMID 31709857)

Compound: Androsterone (MeSH D000738)
